Possible Homo sapiens genes, matched automatically to the figure's text: IRS1, PDK1, MTOR

Caption: Schematic diagram showing the modulation of insulin-mediated glucose uptake in muscle cells by CRFR2 signaling pathway. AC, adenylyl cyclase; Glut4, glucose transporter-4; IR, insulin receptor; PDK1, phosphoinositide-dependent kinase-1; PI3K, phosphoinositide 3-kinase; PIP3, phosphatidylinositol (3,4,5)-triphosphate.
Paper: Involvement of mTOR in Type 2 CRF Receptor Inhibition of Insulin Signaling in Muscle Cells. Hongxia Chao, et al. Mol Endocrinol. 2015 Jun;29(6):831-841. PMC4447643, F9
Pathway figure: Schematic diagram showing the modulation of insulin-mediated glucose uptake in muscle cells by CRFR2 signaling pathway
